A biochemical reaction

[Equation]
7alpha,12alpha-Dihydroxy-3-oxochol-4-en-24-oyl-CoA <=> 12alpha-Hydroxy-3-oxochola-4,6-dien-24-oyl-CoA + H2O

[Compounds]
H2O (C00001, H2O)
7alpha,12alpha-Dihydroxy-3-oxochol-4-en-24-oyl-CoA (C21469, C45H70N7O20P3S)
12alpha-Hydroxy-3-oxochola-4,6-dien-24-oyl-CoA (C21470, C45H68N7O19P3S)

[Substrate-product pairs]
7alpha,12alpha-Dihydroxy-3-oxochol-4-en-24-oyl-CoA / 12alpha-Hydroxy-3-oxochola-4,6-dien-24-oyl-CoA (RC02072)

This reaction is 7alpha,12alpha-dihydroxy-3-oxochol-4-enoyl-CoA hydro-lyase (12alpha-hydroxy-3-oxochola-4,6-dienoyl-CoA-forming).
KEGG reaction R11565

[Enzymes]
bile-acid 7alpha-dehydratase (EC 4.2.1.106)

[Orthologs]
bile-acid 7alpha-dehydratase (baiE, K15872)

[Cross-references]
RHEA: 10439
